(+)-epi-isozizaene,reduced-ferredoxin:oxygen oxidoreductase (5R-hydroxylating)
KEGG reaction R08853

Equation:
(+)-epi-Isozizaene + 2 Reduced [2Fe-2S] ferredoxin + 2 H+ + Oxygen <=> (5R)-Albaflavenol + 2 Oxidized [2Fe-2S] ferredoxin + H2O

Compounds:
  H2O (C00001, H2O)
  Oxygen (C00007, O2)
  H+ (C00080, H)
  (+)-epi-Isozizaene (C16269, C15H24)
  (5R)-Albaflavenol (C17955, C15H24O)
  Reduced [2Fe-2S] ferredoxin (C22150)
  Oxidized [2Fe-2S] ferredoxin (C22151)

Substrate-product pairs:
  (+)-epi-Isozizaene / (5R)-Albaflavenol (RC00723)

Pathways:
  Sesquiterpenoid and triterpenoid biosynthesis (map00909)
  Biosynthesis of secondary metabolites (map01110)

Enzymes:
  epi-isozizaene 5-monooxygenase (EC 1.14.15.39)
  Transferred to (EC 1.14.13.106)

Orthologs:
  epi-isozizaene 5-monooxygenase / beta-farnesene synthase (CYP170A, K12645)

Comment:
  the first step of two-step reaction (see R10072, R08853+R08854)
  (S)-form (see R08851+R08852)

Cross-references:
  RHEA: 25987
